Babaev2025 - CYP2C9 and ABCB1 losartan metabolism model (BioModels MODEL2504020001)

Publication: doi:10.3390/pharmaceutics17070935

The model can simultaneously predict the profiles of both losartan and its active metabolite, E-3174, based on a given patient's CYP2C9 and ABCB1 genotypes. The CYP2C9 alleles considered are CYP2C9*1 and CYP2C9*3; the ABCB1 alleles considered are 2677G, 2677T, 3435C, and 3435T. The model includes five compartments: stomach, intestine, enterocyte, central (blood), and peripheral (other organs and tissues).

Compartments: Final model (size 1); central compartment (size 1); enterocyte (size 1); intestine (size 1); peripherial compartment (size 1); stomach (size 1)

Species
- E3174 [Final model]: symbol E3174_out; initial 0
- E3174 [central compartment]: symbol E3174_cc; initial 0
- losartan [central compartment]: symbol losartan_cc; initial 0
- losartan [enterocyte]: symbol losartan_ent; initial 0
- losartan [intestine]: symbol losartan_int; initial 0
- losartan [Final model]: symbol losartan_out; initial 0
- losartan [peripherial compartment]: symbol losartan_pc; initial 0
- losartan [stomach]: symbol losartan_stm; initial 0

Reactions
1. E3174_cc -> E3174_out: E3174 [central compartment] => E3174 [Final model]
   rate = k_elm * E3174_cc
2. losartan_cc -> losartan_pc: losartan [central compartment] => losartan [peripherial compartment]
   rate = k_12 * losartan_cc
3. losartan_pc -> losartan_cc: losartan [peripherial compartment] => losartan [central compartment]
   rate = k_21 * losartan_pc
4. intestine/losartan_int -> enterocyte/losartan_ent: losartan [intestine] => losartan [enterocyte]
   rate = k_int_ent * losartan_int
5. enterocyte/losartan_ent -> central_compartment/losartan_cc: losartan [enterocyte] => losartan [central compartment]
   rate = k_ent_cc * losartan_ent
6. enterocyte/losartan_ent -> intestine/losartan_int: losartan [enterocyte] => losartan [intestine]
   rate = k_ent_int * losartan_ent
7. losartan_cc -> E3174_cc: losartan [central compartment] => E3174 [central compartment]
   rate = k_m * losartan_cc * start_CYP2C9
8. losartan_cc -> losartan_out: losartan [central compartment] => losartan [Final model]
   rate = k_elp * losartan_cc
9. losartan_stm -> losartan_int: losartan [stomach] => losartan [intestine]
   rate = max(0, a * sin(2 * pi / b * time)) * losartan_stm

Rules and equations
- C_p = losartan_cc / (Vp_1 * 1000)
- C_m = E3174_cc / (Vm * 1000)
- CL_F = {0 if C_p = 0; otherwise oral_dose * 1000000 / (AUC_Losartan * 461.01)}
- C_total = C_p + C_m
- d(AUC_Losartan)/dt = C_p
- d(AUC_E3174)/dt = C_m
- d(AUC_total)/dt = C_total
- d(AUC_total_lower_bound)/dt = {0 if time > t_lower_bound; otherwise C_total}
- d(AUC_total_upper_bound)/dt = {0 if time > t_upper_bound; otherwise C_total}
- AUC_total_constrained = AUC_total_upper_bound - AUC_total_lower_bound
- d(t)/dt = started
- k_12 = Q / Vp_1
- k_21 = Q / Vp_2
- k_elp = CL_p / Vp_1
- k_elm = CL_m / Vm

Parameters
AUC_E3174 = 0 nmol h per L; AUC_Losartan = 0 nmol h per L; AUC_total = 0 nmol h per L; AUC_total_lower_bound = 0 nmol h per L; AUC_total_upper_bound = 0 nmol h per L; CL_m = 6.37358 L per h; CL_p = 43.8591 L per h; C_m_max = 0 nmol per L; C_p_max = 0 nmol per L; Q = 134.072 L per h; T = 0.5 h; Vm = 26.1916 litre
Vp_1 = 13.1732 litre; Vp_2 = 33.8902 litre; a = 3.68499 per h; b = 3.95 h; interval = 0.01 h; k_ent_cc = 6.41805 per h; k_ent_int = 0 per h; k_int_ent = 12.6628 per h; k_m = 0.452 per h; oral_dose = 50 mg; start_CYP2C9 = 0; started = 0
t = 0 h; t_lower_bound = 0 h; t_upper_bound = 0 h

Initial assignments
- losartan_stm = oral_dose / (1000 * 461.01) * 1e+12

Events
- CYP2C9_delay: when time > T, set start_CYP2C9 = 1
- event_1: when time > 0, set started = 1, t = interval
- event_2: when t > interval and C_p > C_p_max, set C_p_max = C_p, t = 0
- event_2_1: when t > interval and C_m > C_m_max, set C_m_max = C_m, t = 0